mmu-miR-574-3p
Mus musculus, miRTarBase

Content: experimentally tested microRNA to target interactions; genes are those of the organism named

Weak evidence from HITS-CLIP, PMID 19536157 (1):
- Slc10a2 (solute carrier family 10, member 2)

Weak evidence from HITS-CLIP, PMID 21258322 (4):
Crim1, Ctif, Marveld3, Tbc1d22b
